wif1 (ZFIN:ZDB-GENE-990712-17)
Organism: Danio rerio
Type: Gene Ontology causal activity model

Annotated activities:
- wif1 acts causally upstream of or within swim bladder development [mutant phenotype: PMID 22008465]
- wif1 acts causally upstream of or within regulation of canonical Wnt signaling pathway [mutant phenotype: PMID 22008465]
- wif1 acts causally upstream of or within negative regulation of canonical Wnt signaling pathway [direct assay: PMID 22383891]